MNXR200662: fatty acid kinase

Reaction: a polyunsaturated fatty acid (MNXM1136712) + ATP (MNXM3) = a polyunsaturated acyl phosphate (MNXM1563060) + ADP (MNXM40333)
Not balanced or not checked.
Compounds:
- a polyunsaturated fatty acid (MNXM1136712; metacycM:Polyunsaturated-fatty-acids), CO2*, charge -1, SMILES [*]C(=O)[O-]
- ATP (MNXM3; chebi:30616), C10H12N5O13P3, charge -4, SMILES NC1=NC=NC2=C1N=CN2[C@@H]1O[C@H](COP(=O)([O-])OP(=O)([O-])OP(=O)([O-])[O-])[C@@H](O)[C@H]1O
- a polyunsaturated acyl phosphate (MNXM1563060; metacycM:Polyunsaturated-Acyl-Phosphates), CO5P*, charge -2, SMILES [*]C(=O)OP(=O)([O-])[O-]
- ADP (MNXM40333; chebi:456216), C10H12N5O10P2, charge -3, SMILES NC1=NC=NC2=C1N=CN2[C@@H]1O[C@H](COP(=O)([O-])OP(=O)([O-])[O-])[C@@H](O)[C@H]1O
EC numbers: 2.7.2.18 (fatty acid kinase)

The same reaction in each source database:
- MetaCyc RXN2PN2-6: ATP + a polyunsaturated fatty acid => ADP + a polyunsaturated acyl phosphate
